mangicols biosynthetic gene cluster (FunBGCs FBGC00546)

Organism: Fusarium graminearum PH-1
Core enzymes: chimeric TS

Genes, in cluster order
- mgcC (FGRAMPH1_01T04229; CEF73921.1): epoxide hydrolase MgcC
- mgcD (FGRAMPH1_01T04231; CEF73922.1): terpene synthase MgcD
- mgcE (FGRAMPH1_01T04233; SCB64304.1): cytochrome P450 monooxygenase MgcE
- mgcF (FGRAMPH1_01T04235; CEF73924.1): cytochrome P450 monooxygenase MgcF
- mgcG (FGRAMPH1_01T04237; CEF73925.1): FAD-dependent monooxygenase MgcG

References: doi:10.1038/s41929-022-00762-x